Pathways associated with the sensitivity or resistance of tumor cells to metformin under normoglycemic or hyperglycemic conditions
Unexploited Antineoplastic Effects of Commercially Available Anti-Diabetic Drugs. Panagiota Papanagnou, et al. Pharmaceuticals (Basel). 2016 Jun;9(2):24. PMC4932542, F2

Pathways associated with the sensitivity or resistance of tumor cells to metformin under normoglycemic or hyperglycemic conditions. (A) Under normoglycemic conditions metformin opposes the expression of MYC and tumor cells display sensitivity to metformin-induced killing. (B) Under hyperglycemic conditions metformin-induced prevention of MYC expression is abolished. MYC upregulates the expression of pyruvate dehydrogenase kinase 1 (PDK1), which in turn inhibits pyruvate dehydrogenase. Glycolytic flux is therefore increased and tumor cells display resistance to the toxic effects of metformin. The red “X” symbol denotes inhibition of a signaling pathway. Upward pointing arrow denotes upregulation.
